Possible Homo sapiens genes, matched automatically to the figure's text: NPY, MPO, MC4R, LEPR, ARC, AGRP, POMC

Caption: Hypothalamic circuits regulating thermogenesis of BAT and browning of WAT. The preoptic area (POA) receives peripheral information about external temperature, being activated by cold and prostaglandin E2 (PGE2), and mediate the febrile response. The POA projects to other hypothalamic nuclei such as the ventromedial nucleus of hypothalamus (VMH) leading the activation of BAT sympathetic traffic through projections to rostral raphe nucleus (rRPa). Several peripheral signals converge in the VMH to regulate thermogenesis: activation of estrogen receptor α (ERα), glucagon like peptide 1 receptor (GLP1-R), thyroid hormone receptor (TR), or bone morphogenic protein 8 receptor (BMP8R) inhibit AMPK in the VMH stimulating thermogenesis in in brown adipose tissue (BAT) and white adipose tissue (WAT), as well as lipotoxicity-induced ER stress. The dorsomedial nucleus of the hypothalamus (DMH) is also involved in the thermogenesis regulation, since it is inhibited under normothermic environment by a GABAergic tone which is disinhibited by POA stimulation inducing thermogenesis. The arcuate nucleus of hypothalamus (ARC) contain neurons that express orexigenic factors such as agouti-related protein (AgRP) along with neropeptide Y (NPY) and anorexigenic neurons expressing proopiomelanocortin (POMC). Leptin induces POMC expression increasing the release of POMC products in the second order neurons. Leptin action in the ARC also activate RIP-Cre expressing neurons, which through disinhibiton of GABAergic population act on paraventricular nucleus of the hypothalamus (PVH) to induce thermogenesis. Conversely, AgRP and NPY in the ARC act on the PVH decreasing the sympathetic activation of BAT. In the lateral nucleus of the hypothalamus (LHA), neurons expressing orexins (OX) promote BAT thermogenesis, a process that can be activated by low AMPK activity in the VMH. LepR: Leptin receptor; GABA-R: GABA receptor; MPO: medial POA; MnPO: median part of the POA; MC4R: melanocortin 4 receptor; β3-AR: beta 3 adrenoreceptor.
Paper: Traveling from the hypothalamus to the adipose tissue: The thermogenic pathway. Cristina Contreras, et al. Redox Biol. 2017 Aug;12:854-863. PMC5406580, F2
Pathway figure: Hypothalamic circuits regulating thermogenesis of BAT and browning of WAT
